Relations of Homo sapiens EFTUD2 in Comparative Toxicogenomics Database, through Pathway Commons
Gene-to-gene relations here were derived automatically, often by joining two papers through a shared chemical. They need not mean that one gene acts on the other.

EFTUD2 has its expression controlled by INS [PMID 28628672].
EFTUD2 is affected by 3,3',5,5'-tetrabromobisphenol A [PMID 31675489]; 3-isobutyl-1-methyl-7H-xanthine [PMID 28628672]; 4,4'-sulfonyldiphenol [PMID 34186270]; 4-phenylbutyric acid [PMID 14583596]; AM-251 [PMID 16500647]; Bisphenol B [PMID 34186270]; CGP 52608 [PMID 28238834]; FR900359 [PMID 37730182]; Resveratrol [PMID 25311616]; Yessotoxin [PMID 30679557]; acrolein [PMID 32699268]; acrylamide [PMID 32763439]; alpha-pinene [PMID 32699268]; benzo[a]pyrene [PMID 17879257]; bisphenol A [PMID 28628672, 34186270]; caffeine [PMID 35688186]; coumestrol [PMID 19167446]; dexamethasone [PMID 28628672]; doxorubicin [PMID 29803840]; indometacin [PMID 28628672]; ivermectin [PMID 32959892]; ozone [PMID 32699268]; ribonucleotide; sodium arsenite [PMID 34032870]; torkinib [PMID 30679557].
EFTUD2 is affected by tunicamycin [PMID 22378314]; volatile organic compound [PMID 32699268].
EFTUD2 is in a complex with RORA.